2 Indanone + Oxygen + 2 NADH + 2 H+ <=> 2 3-Hydroxy-1-indanone + 2 NAD+
KEGG reaction R05431

## Equation
2 Indanone + Oxygen + 2 NADH + 2 H+ <=> 2 3-Hydroxy-1-indanone + 2 NAD+

## Compounds
* NAD+ (C00003, C21H28N7O14P2)
* NADH (C00004, C21H29N7O14P2)
* Oxygen (C00007, O2)
* H+ (C00080, H)
* Indanone (C01504, C9H8O)
* 3-Hydroxy-1-indanone (C07720, C9H8O2)

## Substrate-product pairs
* NAD+ / NADH (RC00001)
* Indanone / 3-Hydroxy-1-indanone (RC00277)

## Pathways
* Polycyclic aromatic hydrocarbon degradation (map00624)
* Microbial metabolism in diverse environments (map01120)

## Enzymes
* (EC 1.14.12.-)

## Comment
* 1-indanone dioxygenase
* NADPH (see R05433)
